Pathway figure: Mitochondrial DNA Supplementation of Oocytes Has Downstream Effects on the Transcriptional Profiles of Sus scrofa Adult Tissues with High mtDNA Copy Number
Paper: Mitochondrial DNA Supplementation of Oocytes Has Downstream Effects on the Transcriptional Profiles of Sus scrofa Adult Tissues with High mtDNA Copy Number. Takashi Okada, et al. Int J Mol Sci. 2023 Apr;24(8):7545. PMC10140937, F4
Automatic matches of the figure's words to Homo sapiens gene names (unchecked): TRAF3, CAP2, HLA-DRA, HLA-DQB1, SUCLG2, DLD, OGDH, ME2, SDHD, IDH2, IDH3G, MDH2, DLST, SDHC, FH, ME3, CS

Caption: Gene network and differential gene expression of functional pathways identified by enrichment analysis. (A) Interferon signalling pathway (R-HSA-913531) genes expressed in tissues were used to construct a protein interaction network by STRING. Levels of differential gene expression between control and mtDNA-supplemented-derived liver are shown as fold change relative to control by colour scale (right). (B) The tricarboxylic acid (TCA) cycle pathway (R-HSA-71403) genes expressed in tissues were used to construct a protein interaction network. Levels of differential gene expression between heterologous and autologous mtDNA-supplemented-derived brain are shown as fold change relative to autologous mtDNA-supplemented-derived brain by colour scale. The same colour scale was used as shown in (A). Genes displayed in grey boxes have no DEG data due to low or no expression in the corresponding tissues.
